MNXR181600: alcohol dehydrogenase [NAD(P)+]

Reaction: neoabietadienal + NADPH = NADP(+) + dehydroabietadienol
Not balanced or not checked.
Compounds:
- neoabietadienal (MNXM165010; metacycM:CPD-8711), C20H30O, charge 0, SMILES CC(C)=C1C=C2CCC3[C@](C)(CCC[C@@]3(C)C=O)[C@H]2CC1
- NADPH (MNXM738702; chebi:57783), C21H26N7O17P3, charge -4, SMILES NC(=O)C1=CN([C@@H]2O[C@H](COP(=O)([O-])OP(=O)([O-])OC[C@H]3O[C@@H](N4C=NC5=C4N=CN=C5N)[C@H](OP(=O)([O-])[O-])[C@@H]3O)[C@@H](O)[C@H]2O)C=CC1
- NADP(+) (MNXM5; chebi:58349), C21H25N7O17P3, charge -3, SMILES NC(=O)C1=CC=C[N+]([C@@H]2O[C@H](COP(=O)([O-])OP(=O)([O-])OC[C@H]3O[C@@H](N4C=NC5=C4N=CN=C5N)[C@H](OP(=O)([O-])[O-])[C@@H]3O)[C@@H](O)[C@H]2O)=C1
- dehydroabietadienol (MNXM738350; metacycM:CPD-8722), C20H30O, charge 0, SMILES CC(C)C1=CC=C2C(=C1)CCC1[C@](C)(CO)CCC[C@]21C
EC numbers: 1.1.1.71 (alcohol dehydrogenase [NAD(P)(+)])

The same reaction in each source database:
- ModelSEED rxn36274 (alcohol dehydrogenase [NAD(P)+]; ALCOHOL-DEHYDROGENASE-NADP+-RXN.c.metaexp.CPD-8711_CPD-8722_NADP_NADPH; alcohol dehydrogenase [NAD(P)]; alcohol:NAD(P)+ oxidoreductase; aldehyde reductase (NADPH/NADH); retinal reductase): NADP + H+ + dehydroabietadienol = NADPH + neoabietadienal
